Caption: The central role of CO in migraine pathogenesis and its interaction with NO and other processes related to migraine. CO binds to the heme-producing carboxyhemoglobin (COHb), leading to tissue hypoxia and oxidative stress, which increases the levels of malondialdehyde (MDA) and GSH depletion, suggesting induced migraine pathogenesis. CO induces mitochondrial dysfunction, leading to ROS production and oxidative stress. CO acts as a pain-modulating neurotransmitter through interactions with NO and activation of cyclic guanosine monophosphate (cGMP) pathways
Paper: Neurogasobiology of migraine: Carbon monoxide, hydrogen sulfide, and nitric oxide as emerging pathophysiological trinacrium relevant to nociception regulation. Anastasiia Badaeva, et al. Open Med (Wars). 2025;20(1). PMC12086632, F1
Pathway figure: Central role of CO in migraine pathogenesis and its interaction with NO and other processes related to migraine
